A KEGG ortholog group

Functional classification:
  KEGG Orthology (KO) > Brite Hierarchies > Protein families: genetic information processing > Ubiquitin system
  Enzymes > 2. Transferases > 2.3  Acyltransferases > 2.3.2  Aminoacyltransferases > 2.3.2.27  RING-type E3 ubiquitin transferase
  Ubiquitin system > Ubiquitin ligases (E3) > Single Ring-finger type E3 > Other single Ring-finger type E3

The ortholog described above: E3 ubiquitin-protein ligase TM129
KEGG ortholog K22380
Symbol: TMEM129
EC: 2.3.2.27

Genes in model organisms:
  Homo sapiens (human): TMEM129
  Mus musculus (house mouse): Tmem129
  Drosophila melanogaster (fruit fly): CG14646
  Caenorhabditis elegans (nematode): C34F6.7
  Rattus norvegicus (rat): Tmem129
  Danio rerio (zebrafish): tmem129

References:
  van de Weijer ML et al. A high-coverage shRNA screen identifies TMEM129 as an E3 ligase involved in ER-associated protein degradation. Nat Commun 5:3832 (2014) PMID:24807418
